Reaction catalysed:
- guanosine(966) in 16S rRNA + S-adenosyl-L-methionine = N(2)-methylguanosine(966) in 16S rRNA + S-adenosyl-L-homocysteine + H(+)
Rhea reactions: guanosine(966) in 16S rRNA + S-adenosyl-L-methionine = N(2)-methylguanosine(966) in 16S rRNA + S-adenosyl-L-homocysteine + H(+) (RHEA:23548)

Swiss-Prot proteins (6 in 6 organisms):
- Buchnera aphidicola subsp. Acyrthosiphon pisum (strain APS) (Acyrthosiphon pisum symbiotic bacterium): rsmD (P57136)
- Buchnera aphidicola subsp. Baizongia pistaciae (strain Bp): rsmD (Q89B29)
- Escherichia coli (strain K12): rsmD (P0ADX9)
- Escherichia coli O6:H1 (strain CFT073 / ATCC 700928 / UPEC): rsmD (P0ADY0)
- Haemophilus influenzae (strain ATCC 51907 / DSM 11121 / KW20 / Rd): rsmD (P44869)
- Mycobacterium tuberculosis (strain ATCC 25618 / H37Rv): Rv2966c (I6XFS7)

This is EC 2.1.1.171, 16S rRNA (guanine(966)-N(2))-methyltransferase.
Other names: m(2)G966 methyltransferase
Class: Transferases (EC 2.-.-.-) > Transferring one-carbon groups (EC 2.1.-.-) > Methyltransferases (EC 2.1.1.-)
Comments:
- The enzyme efficiently methylates guanine(966) of the assembled 30S subunits in vitro.
- Protein-free 16S rRNA is not a substrate for RsmD.
- The enzyme specifically methylates guanine(966) at N(2) in 16S rRNA.
- Formerly EC 2.1.1.52.
